Relations of Homo sapiens 5alpha-pregnane-3,20-dione in Recon X, through Pathway Commons
Pathway Commons derived these pairs by rule from the database's reactions. Any PMIDs belong to those reactions, and may not test the pair.

5alpha-pregnane-3,20-dione is produced from brexanolone [PMID 11294878, 12416991].
5alpha-pregnane-3,20-dione is used to produce brexanolone [PMID 7382504, 12416991].